respiratory burst oxidase
KEGG ortholog K13447
Symbol: RBOH
EC: 1.6.3.-, 1.11.1.-

## Pathways
* MAPK signaling pathway - plant (map04016)
* Plant-pathogen interaction (map04626)

## Genes in model organisms
* Arabidopsis thaliana (thale cress): RBOHB, AT1G19230, RBOH_F, AT4G11230, AT4G25090, RBOHA, RBOHD, RHD2
* Oryza sativa japonica (Japanese rice): 107278041, 4324163, OsJ_01746, 4339397, 4345742, 4347158, 4352439

## References
* Keller T et al. A plant homolog of the neutrophil NADPH oxidase gp91phox subunit gene encodes a plasma membrane protein with Ca2+ binding motifs. Plant Cell 10:255-66 (1998) PMID:9490748
* Torres MA et al. Arabidopsis gp91phox homologues AtrbohD and AtrbohF are required for accumulation of reactive oxygen intermediates in the plant defense response. Proc Natl Acad Sci U S A 99:517-22 (2002) PMID:11756663
* Yoshioka H et al. Nicotiana benthamiana gp91phox homologs NbrbohA and NbrbohB participate in H2O2 accumulation and resistance to Phytophthora infestans. Plant Cell 15:706-18 (2003) PMID:12615943
